Pathway figure: Network of HNF4A-regulated genes
Paper: Global Gene Expression Responses to Low- or High-Dose Radiation in a Human Three-Dimensional Tissue Model. Alexandre Mezentsev, et al. Radiat Res. ;175(6):677-688. PMC3148653, F4
Text mining of the figure suggests these Homo sapiens genes: NR1H3, ACO2, C11orf68, IVNS1ABP, NFE2L3, CYP1B1, PTPN13, ELF3, NR1D1, VEGFC, GPX2, HNF4A, HSPA4L, AQP3, YPEL3, PMS1, PAF1, SNAPC1, FNTB, MED18, NUF2, HMGB1, ATF2, FOSL2
Text mining of the figure suggests these Mus musculus genes: Nr1h3, Aco2, Ivns1abp, Nfe2l3, Cyp1b1, Ptpn13, Elf3, Nr1d1, Vegfc, Gpx2, Hnf4a, Hspa4l, Aqp3, Ypel3, Pms1, Paf1, Snapc1, Fntb, Med18, Nuf2, Hmgb1, Atf2, Fosl2

Caption: Network of HNF4A-regulated genes. Pathway Explorer was used to build a network of all transcriptional targets of HNF4A from the Ingenuity Knowledge Base (IPA) that were differentially expressed after irradiation with 0.1 Gy (panel A). The nodes were colored by overlaying significant expression ratios from the data for 0.1 Gy (panel A) or 2.5 Gy (panel B), with red indicating upregulation and green downregulation. The time after irradiation when a response was observed is indicated by the background shading of the figure (blue: 4 h, pink: 16 h, purple: both 4 and 16 h, yellow: 24 h).
